Glycerophospholipid metabolism in Staphylococcus aureus (strain JH9)

Class: Membrane lipid metabolism

Member: Glycerol-3-phosphate dehydrogenase [NAD(P)+], gene gpsA (SaurJH9_1531), UniProt A5IT02, EC 1.1.1.94
  dihydroxyacetone phosphate + NADH + H(+) => sn-glycerol 3-phosphate + NAD(+) [RHEA:11092]
  dihydroxyacetone phosphate + NADPH + H(+) => sn-glycerol 3-phosphate + NADP(+) [RHEA:11096]
  Location: Cytoplasm
  Evidence for the pathway: by sequence model
Member: Heptaprenylglyceryl phosphate synthase, gene pcrB (SaurJH9_1961), UniProt A5IU73, EC 2.5.1.n9
  sn-glycerol 1-phosphate + all-trans-heptaprenyl diphosphate = 3-heptaprenyl-sn-glycero-1-phosphate + diphosphate [RHEA:33495]
  Cofactors: Mg(2+)
  Evidence for the pathway: by sequence model
